NR5A2 (Homo sapiens): relations recorded in Comparative Toxicogenomics Database
Gene-to-gene relations here were derived automatically, often by joining two papers through a shared chemical. They need not mean that one gene acts on the other.

NR5A2 catalyses a step that precedes the step catalysed by AGT [PMID 16003179, 29515023]; LPL [PMID 15910848, 29515023]; PPARD [PMID 29289645, 29515023].
NR5A2 changes the state of CASP3 [PMID 29515023]; CASP8 [PMID 29515023]; GHRL [PMID 15998659, 29515023]; INS [PMID 15756539, 29515023]; PPY [PMID 15998659, 29515023]; PYY [PMID 15998659, 29515023].
NR5A2 controls expression of CYP19A1 [PMID 16357189]; NR0B2.
NR5A2 controls production of triglyceride [PMID 29515023].
NR5A2 is affected by (-)-demecolcine [PMID 23649840]; 17beta-estradiol [PMID 20106945, 20607599, 21632026, 31614463, 31646340]; 2,3,7,8-tetrachlorodibenzodioxine [PMID 17517823, 20055451, 20106945, 24058054, 29452137, 29704546 and 2 more]; 4,4'-sulfonyldiphenol [PMID 31601247]; 9-cis-retinoic acid [PMID 16357189]; Aflatoxin B2 alpha [PMID 30157460]; Arsenic [PMID 25304211]; CH-223191 [PMID 29704546]; N-methyl-4-phenylpyridinium [PMID 24810058]; S-(1,2-dichlorovinyl)-L-cysteine [PMID 35811015]; Vincristine [PMID 23649840]; aflatoxin B1 [PMID 20106945, 27153756, 30157460]; all-trans-retinoic acid [PMID 21934132]; arsenite(3-) [PMID 23974009, 31646340]; atrazine [PMID 18461179]; benzo[a]pyrene [PMID 30157460, 32234424]; benzo[e]pyrene [PMID 30157460]; bisphenol A [PMID 26063408, 30816183, 30951980, 31601247, 32528016, 36232920]; cadmium atom [PMID 31646340]; cisplatin [PMID 27392435]; cobalt dichloride [PMID 19320972, 24386269]; colforsin daropate hydrochloride [PMID 16357189]; crocidolite asbestos [PMID 29523930]; cyclosporin A [PMID 20106945, 27989131]; formaldehyde [PMID 23649840].
NR5A2 is affected by fulvestrant [PMID 31601247, 31646340]; lipopolysaccharide [PMID 35811015]; methapyrilene [PMID 30157460]; methylmercury chloride [PMID 23903816]; obeticholic acid [PMID 27939613]; paracetamol [PMID 17585979, 21420995, 29067470]; sodium arsenite [PMID 29301061, 29361514, 34032870]; valproic acid [PMID 24935251].